Pathway figure: Network-based approaches to identify coordinate miRNA function in PH
Paper: Holding our breath: The emerging and anticipated roles of microRNA in pulmonary hypertension. Kevin White, et al. Pulm Circ. 2012 Jul-Sep;2(3):278-290. PMC3487298, F4
Candidate Homo sapiens genes, from OCR of the figure and alias matching: SMAD1, SMAD9, SMAD4, SMAD2, SMAD7, SMAD3, SMAD6, SMAD5

Caption: Network-based approaches to identify coordinate miRNA function in PH. (A) Shared functionality of multiple targets of a given miRNA. MiRNA are capable of sensitively controlling pathway function via the simultaneous regulation of multiple genes within its signaling cascade. (B) A network biology model to help elucidate the indirect involvement of microRNA in pulmonary hypertension. A bipartite map of the predicted associations by which multiple miRNA (blue triangles, inner circle) may regulate a network of gene targets (circles, outer circle colors represent distinct functional pathways) associated with pulmonary hypertension. Size of node is proportional to the number of miRNA groups (among those in the inner circle) predicted to target that particular gene
